Equation: D-gluconate + NADP(+) = 5-dehydro-D-gluconate + NADPH + H(+)
Left side:
- D-gluconate: CHEBI:18391; formula C6H11O7, charge -1; SMILES O=C([O-])[C@H](O)[C@@H](O)[C@H](O)[C@H](O)CO
- NADP(+) [NADP(3−)]: CHEBI:58349; formula C21H25N7O17P3, charge -3; SMILES NC(=O)c1ccc[n+]([C@@H]2O[C@H](COP(=O)([O-])OP(=O)([O-])OC[C@H]3O[C@@H](n4cnc5c(N)ncnc54)[C@H](OP(=O)([O-])[O-])[C@@H]3O)[C@@H](O)[C@H]2O)c1
Right side:
- 5-dehydro-D-gluconate: CHEBI:58143; formula C6H9O7, charge -1; SMILES O=C(CO)[C@@H](O)[C@H](O)[C@@H](O)C(=O)[O-]
- NADPH [NADPH(4−)]: CHEBI:57783; formula C21H26N7O17P3, charge -4; SMILES NC(=O)C1=CN([C@@H]2O[C@H](COP(=O)([O-])OP(=O)([O-])OC[C@H]3O[C@@H](n4cnc5c(N)ncnc54)[C@H](OP(=O)([O-])[O-])[C@@H]3O)[C@@H](O)[C@H]2O)C=CC1
- H(+) [hydron]: CHEBI:15378; formula H, charge 1; SMILES [H+]
Reaction SMILES (left to right): O=C([O-])[C@H](O)[C@@H](O)[C@H](O)[C@H](O)CO.NC(=O)C1=CC=C[N+]([C@@H]2O[C@H](COP(=O)([O-])OP(=O)([O-])OC[C@H]3O[C@@H](N4C=NC5=C4N=CN=C5N)[C@H](OP(=O)([O-])[O-])[C@@H]3O)[C@@H](O)[C@H]2O)=C1>>O=C(CO)[C@@H](O)[C@H](O)[C@@H](O)C(=O)[O-].NC(=O)C1=CN([C@@H]2O[C@H](COP(=O)([O-])OP(=O)([O-])OC[C@H]3O[C@@H](N4C=NC5=C4N=CN=C5N)[C@H](OP(=O)([O-])[O-])[C@@H]3O)[C@@H](O)[C@H]2O)C=CC1.[H+]
Status: approved, chemically balanced.

Enzymes curated in Swiss-Prot (3 proteins, 3 organisms):
- Escherichia coli (strain K12): idnO (P0A9P9; experimental; PMID:9658018)
- Gluconobacter oxydans (strain 621H) (Gluconobacter suboxydans): gno (P50199; experimental; PMID:7751271)
- Escherichia coli O6:H1 (strain CFT073 / ATCC 700928 / UPEC): idnO (P0A9Q0; by similarity)

Literature: PMID:7751271, PMID:19177572

Enzyme classification: EC 1.1.1.69, gluconate 5-dehydrogenase
Gene Ontology function: GO:0008874 gluconate 5-dehydrogenase [NAD(P)+] activity
Cross-references: EcoCyc GLUCONATE-5-DEHYDROGENASE-RXN; MetaCyc GLUCONATE-5-DEHYDROGENASE-RXN; KEGG R01740
Rhea entry RHEA:23936.
